Pathway figure: Molecular mechanisms of mitophagy in diabetic bladder microenvironment
Paper: The Interaction Between Mitophagy Dysregulation and the Diabetic Bladder Microenvironment. Shi Li, et al. J Diabetes. 2026 Mar;18(3). PMC12966769, F1

Caption: Molecular mechanisms of mitophagy in diabetic bladder microenvironment. This figure illustrates the core molecular pathways that regulate mitophagy, a selective autophagic process essential for mitochondrial quality control. Dysfunctional mitochondria are targeted for degradation by damage signals, such as membrane depolarization or oxidative stress, through two primary mechanisms. The ubiquitin‐dependent pathway, shown on the left, is orchestrated by PINK1 and Parkin. PINK1 accumulates on the depolarized mitochondrial outer membrane and recruits Parkin, which ubiquitinates outer membrane proteins. These ubiquitin tags are recognized by autophagy adaptor proteins such as p62, OPTN, and NDP52, which link the damaged mitochondria to LC3‐positive phagophores, facilitating mitophagosome formation. Simultaneously, the ubiquitin‐independent pathway, shown on the right, is mediated by outer membrane receptors like FUNDC1, BNIP3, and NIX. These receptors contain an LC3‐interacting region that directly binds LC3 on the phagophore, promoting mitochondrial engulfment. This pathway is particularly activated under hypoxic conditions. The mature mitophagosome then fuses with a lysosome, where the encapsulated mitochondrial components are degraded, completing the organelle turnover process and maintaining cellular metabolic homeostasis. ΔΨm, mitochondrial membrane potential; BNIP3, BCL2/adenovirus E1B 19 kDa protein‐interacting protein 3; FUNDC1, FUN14 domain‐containing protein 1; LC3, microtubule‐associated protein 1 light chain 3; NDP52, nuclear dot protein 52; NIX/BNIP3L, BNIP3‐like protein; OPTN, optineurin; p62/SQSTM1, sequestosome 1; PINK1, PTEN‐induced kinase 1; TBK1, TANK‐binding kinase 1; Ub, ubiquitin; ULK1, Unc‐51‐like autophagy‐activating kinase 1
